Text mining of the figure suggests these Homo sapiens genes: ME1, TRAF2, DAXX, CASP6, HAT1, CAD, CASP2, BAD, HRK, FADD, CA1, TEP1

Caption: Apoptosis pathway in LNCaP cells treated with LEP (1 × 10−6 M). Expression changes of target genes are mapped by colours; green colour—statistically significant increase in expression, red colour—statistically significant decrease in expression, grey colour—expression statistically insignificant.
Paper: Analysis of Transcriptome, Selected Intracellular Signaling Pathways, Proliferation and Apoptosis of LNCaP Cells Exposed to High Leptin Concentrations. Marta Szyszka, et al. Int J Mol Sci. 2019 Nov;20(21):5412. PMC6861914, F7
Pathway figure: Apoptosis pathway in LNCaP cells treated with LEP (1 × 10−6 M)
